(GalNAc)2
KEGG glycan G09884

[Properties]
Mass: 424.4
Composition: (GalNAc)2

[Cross-references]
CCSD
GlyTouCan: G34836GV
JCGGDB: JCGG-STR015012
